SH3KBP1 (SH3-domain kinase binding protein 1)
Signalling relations curated in SPIKE. Organism: Homo sapiens.

- Upstream: ATR regulates (effect not stated) SH3KBP1 by phosphorylation. Stokes et al (Comb Lab) [Stokes 2007, PMID 18077418]
- Interacts with: SH3GL2 [PMID 11894095, 11894096]; CBLB (IP) [PMID 12177062, 16189514]; SPRY2 (IP) [PMID 15962011]; ABI2 (IP) [PMID 16189514]; GRB2 (IP) [PMID 16713569]; SH3GL3 (IP) [PMID 11894096, 16713569]; SOS1 (IP) [PMID 16713569]; HCK (Y2H) [PMID 17145710]; KPNA5 (IP) [PMID 16713569]; PIK3R1 [PMID 17474147]; SH3GL1 (IP) [PMID 11894095, 16189514]; PDGFRB (IP) [PMID 16189514]; PDCD6IP (IP) [PMID 15557335]; BLNK (IP) [PMID 16189514]; EGFR (IP) [PMID 11894095]; ASAP1 [PMID 15090612, 17255943]; PDCD6 (IP) [PMID 16189514]; CD2 (IP) [PMID 16189514]; ASAP2 [PMID 17255943]; KPNA6 (IP) [PMID 16713569]; CBL (IP) [PMID 10679202, 11894095, 16713569]; SH3BP2 [PMID 17306257]